# References for The Chrysophsin (Chrysophsin) Family (TC 1.C.88)

Mason, A.J., P. Bertani, G. Moulay, A. Marquette, B. Perrone, A.F. Drake, A. Kichler, and B. Bechinger. (2007). Membrane interaction of chrysophsin-1, a histidine-rich antimicrobial peptide from red sea bream. Biochemistry. 46: 15175-15187.